Organism: Beutenbergia cavernae (strain ATCC BAA-8 / DSM 12333 / CCUG 43141 / JCM 11478 / NBRC 16432 / NCIMB 13614 / HKI 0122)

Sub-pathway: sn-glycerol 3-phosphate from glycerol
Step 1 of 1: Glycerol kinase, gene glpK (Bcav_3291), UniProt C5C1C4, EC 2.7.1.30
  glycerol + ATP = sn-glycerol 3-phosphate + ADP + H(+) [RHEA:21644]
  Regulation: Inhibited by fructose 1,6-bisphosphate (FBP).
  Evidence for the pathway: by sequence model

Pathway: glycerol degradation via glycerol kinase pathway (polyol metabolism) in Beutenbergia cavernae (strain ATCC BAA-8 / DSM 12333 / CCUG 43141 / JCM 11478 / NBRC 16432 / NCIMB 13614 / HKI 0122).
